Cyclopropanecarboxyl-CoA (cpd14984) in ModelSEED biochemistry

formula C25H36N7O17P3S, charge -4, mass 832.0; SMILES CC(C)(COP(=O)([O-])OP(=O)([O-])OC[C@H]1O[C@@H](n2cnc3c(N)ncnc32)[C@H](O)[C@@H]1OP(=O)([O-])[O-])[C@@H](O)C(=O)NCCC(=O)NCCSC(=O)C1CC1; InChIKey NCSHVCWGZZSPQT-NDZSKPAWSA-J

KEGG C16268

Formed in:
- ATP + CoA + Cyclopropanecarboxylate <=> ADP + Phosphate + Cyclopropanecarboxyl-CoA (rxn07619, EC 6.2.1.-)
- Crotonyl-CoA => Cyclopropanecarboxyl-CoA (rxn07620, EC 5.5.1.-)